EC 1.2.1.4: aldehyde dehydrogenase (NADP+) (BRENDA) (part 2 of 2)
Reaction: an aldehyde + NADP+ + H2O = a carboxylate + NADPH + H+

Protein in Acetobacter pasteurianus: CCM 1774 [Hommel 1988]; Acetobacter kuetzingianus, IFO 3222; IFO 3191, IFO 3297 [Adachi 1980]
Reaction and mechanism in Acetobacter pasteurianus: an aldehyde + NADP+ + H2O = a carboxylate + NADPH + H+ (random kinetic mechanism) [Hommel 1988]
Natural substrates and products in Acetobacter pasteurianus: the constitutive enzyme may function in the intracellular detoxification of short chain aldehydes by conversion to corresponding fatty acids [Hommel 1988]; acetaldehyde + NADP+ -> ? (enzyme is involved in assimilation of ethanol) [Adachi 1980]
Substrates and products in Acetobacter pasteurianus: acetaldehyde + NADP+ + H2O -> acetate + NADPH + H+ [Hommel 1988, Adachi 1980]; butanal + NADP+ + H2O -> butyrate + NADPH + H+ [Hommel 1988, Adachi 1980]; formaldehyde + NADP+ + H2O -> formate + NADPH + H+ (low activity) [Hommel 1988]; propanal + NADP+ + H2O -> propionate + NADPH + H+ [Hommel 1988, Adachi 1980]; formaldehyde + NADP+ + H2O -> formate + NADPH + H+ [Adachi 1980]
Cofactors in Acetobacter pasteurianus: NADP+ [Hommel 1988, Adachi 1980]
Inhibitors (-) in Acetobacter pasteurianus: ADP [Hommel 1988]; EDTA (0.5 mM, 50% inhibition) [Hommel 1988]; ethyl acetate [Hommel 1988]; Fe2+ (1 mM ZnCl2, complete inhibition, irreversible) [Hommel 1988]; Hg2+ (0.5 mM HgCl2, complete inhibition, irreversible) [Hommel 1988]; NADPH (product inhibition) [Hommel 1988]; Hg2+ [Adachi 1980]
Ki in Acetobacter pasteurianus: 0.043 mM for NADPH [Hommel 1988]
KM in Acetobacter pasteurianus: 0.019 mM for NADP+ (in presence of propanal) [Hommel 1988]; 0.031 mM for acetaldehyde [Hommel 1988]; 0.15 mM for propanal [Hommel 1988]; 0.38 mM for formaldehyde [Hommel 1988]; 0.98 mM for Butanal [Hommel 1988]
Localisation in Acetobacter pasteurianus: cytosol [Hommel 1988]
Molecular weight in Acetobacter pasteurianus: 82000 Da (gel filtration) [Hommel 1988]
pH optimum in Acetobacter pasteurianus: 8.5 [Hommel 1988]
pH range in Acetobacter pasteurianus: 5-9.2 (pH 5.0: 10% of maximal activity, pH 9.2: 15% of maximal activity) [Hommel 1988]
pH stability in Acetobacter pasteurianus: 7.5-9.5 (30 min, stable) [Hommel 1988]
Storage in Acetobacter pasteurianus: 4°C, phosphate buffer, pH 6.8-7.5, half-life: 5 months [Hommel 1988]

Protein in Escherichia coli: strain ATCC 700926D, highest activity in cells grown with ethanol [Ho 2005]
Natural substrates and products in Escherichia coli: acetaldehyde + NADP+ + H2O -> acetate + NADPH + H+ [Ho 2005]; an aldehyde + NADP+ + H2O -> an acid + NADPH + H+ (removal of aldehydes and alcohols in cells under stress) [Ho 2005]
Substrates and products in Escherichia coli: 4-hydroperoxycyclophosphamide + NADP+ -> ? (low activity) [Ho 2005]; benzaldehyde + NADP+ -> benzoate + NADPH (l40% of the activity with acetaldehyde) [Ho 2005]; chloroacetaldehyde + NADP+ + H2O -> chloroacetate + NADPH + H+ (most effective substrate in the absence of Mg2+) [Ho 2005]; mafosfamide + NADP+ -> ? (low activity) [Ho 2005]; no activity with glycolaldehyde and glyceraldehyde [Ho 2005]; propanal + NADP+ + H2O -> propionate + NADPH + H+ (much lower activity than with acetaldehyde) [Ho 2005]
Cofactors in Escherichia coli: no activity with NAD+ [Ho 2005]; NADP+ [Ho 2005]
Metals and ions in Escherichia coli: Mg2+ (stimulates activity by about 100%) [Ho 2005]
Activators (+) in Escherichia coli: ethanol (0.5-2% increases activity in crude extracts) [Ho 2005]
KM in Escherichia coli: 0.0025 mM for acetaldehyde (pH 7.5, 25°C) [Ho 2005]; 0.0036 mM for Chloroacetaldehyde (pH 7.5, 25°C) [Ho 2005]; 0.0058 mM for propanal (pH 7.5, 25°C) [Ho 2005]; 0.056 mM for benzaldehyde (pH 7.5, 25°C) [Ho 2005]; 0.1 mM for NADP+ (pH 7.5, 25°C) [Ho 2005]; 0.9 mM for 4-hydroperoxycyclophosphamide (pH 7.5, 25°C) [Ho 2005]
Specific activity in Escherichia coli: 2 µmol/min/mg (purified enzyme, pH 7.5, 25°C) [Ho 2005]
Variants in Escherichia coli: R197E (very low activity) [Ho 2005]
Subunits in Escherichia coli: tetramer (4 * 58000, SDS-PAGE, 4 * 56352, mass spectrometry) [Ho 2005]
Molecular weight in Escherichia coli: 56352 Da (4 * 58000, SDS-PAGE, 4 * 56352, mass spectrometry) [Ho 2005]; 58000 Da (4 * 58000, SDS-PAGE, 4 * 56352, mass spectrometry) [Ho 2005]; 220000 Da (gel filtration) [Ho 2005]
pH optimum in Escherichia coli: 7 [Ho 2005]
Cloning in Escherichia coli: native and mutant protein expressed in Escherichia coli DH5alpha [Ho 2005]

Protein in Homo sapiens: studied in [Estey 2007, Patel 2008]
Natural substrates and products in Homo sapiens: an aldehyde + NADP+ + H2O -> an acid + NADPH + H+ [Estey 2007]
Substrates and products in Homo sapiens: 4-hydroxy-2-nonenal + NADP+ + H2O -> (2E)-4-hydroxynon-2-enoate + NADPH + H+ [Estey 2007]; trans-2-hexenal + NADP+ + H2O -> (2E)-hex-2-enoate + NADPH + H+ [Estey 2007]; trans-2-nonenal + NADP+ + H2O -> (2E)-non-2-enoate + NADPH + H+ [Estey 2007]; trans-2-octenal + NADP+ + H2O -> (2E)-oct-2-enoate + NADPH + H+ [Estey 2007]; acetaldehyde + NADP+ + H2O -> acetate + NADPH + H+ [Patel 2008]
Cofactors in Homo sapiens: NADPH [Estey 2007]; NADP+ [Patel 2008]
Inhibitors (-) in Homo sapiens: ALDH3A1 is inactivated and covalently cross-linked by direct UV-exposure [Estey 2007]
KM in Homo sapiens: 0.012 mM for trans-2-nonenal (purified ALDH3A1) [Estey 2007]; 0.035 mM for trans-2-octenal (purified ALDH3A1) [Estey 2007]; 0.045 mM for 4-hydroxy-2-nonenal (purified recombinant human ALDH3A1) [Estey 2007]; 0.056 mM for 4-hydroxy-2-nonenal (in the cytosolic extracts of the ALDH3A1-transfected HCE cells) [Estey 2007]; 0.155 mM for trans-2-hexenal (purified ALDH3A1) [Estey 2007]
Localisation in Homo sapiens: cytosol [Estey 2007]
Source tissue in Homo sapiens: HCE cell [Estey 2007]; NCTC 2544 cell (skin keratinocyte) [Estey 2007]; adenocarcinoma cell [Patel 2008]; lung cancer cell (cancerous pneumocytes develop significant higher levels of ALDH3A1 expression than normal pneumocytes) [Patel 2008]; pneumocyte [Patel 2008]; SCLC cell [Patel 2008]; small cell lung cancer cell [Patel 2008]
Application in Homo sapiens: medicine (ALDH3A1 contributes to the detoxification of various aldehydes produced in response to oxidative stress) [Estey 2007]
Names used in Homo sapiens: aldehyde dehydrogenase (NADP+) [Estey 2007]; aldehyde dehydrogenase 3A1 [Estey 2007]; ALDH3A1 [Estey 2007, Patel 2008]

Protein in Gluconobacter oxydans: IFO 3260; IFO 3293, IFO 12257, IFO 12258, IFO 3294; IFO 3189, IFO 3287; IFO 3171, IFO 3272, IFO 3274; IFO 3130, IFO 3172, IFO 3289, IFO 3290, IFO 3291, IFO 12528, var. alpha IFO 3254, var. alpha IFO 3255, var. alpha IFO 3256, var. alpha IFO 3257, var. alpha IFO 3258; IFO IFO 3462; IFO 3275, IFO 3276; IFO 3244 [Adachi 1980]
Natural substrates and products in Gluconobacter oxydans: acetaldehyde + NADP+ -> ? (enzyme is involved in assimilation of ethanol) [Adachi 1980]
Substrates and products in Gluconobacter oxydans: acetaldehyde + NADP+ + H2O -> acetate + NADPH + H+ [Adachi 1980]; acetaldehyde + NADP+ + H2O => acetate + NADPH + H+ [Adachi 1980]; butanal + NADP+ + H2O => butyrate + NADPH + H+ (n-butanal, 2% of the activity with acetaldehyde) [Adachi 1980]; formaldehyde + NADP+ + H2O => formate + NADPH + H+ (2% of the activity with acetaldehyde) [Adachi 1980]; isobutanal + NADP+ => isobutyrate + NADPH (19% of the activity with acetaldehyde) [Adachi 1980]; propanal + NADP+ + H2O => propionate + NADPH + H+ (102% of the activity with acetaldehyde) [Adachi 1980]
Cofactors in Gluconobacter oxydans: NADP+ [Adachi 1980]; NADP+ (completely inactive with NAD+) [Adachi 1980]
Metals and ions in Gluconobacter oxydans: Mg2+ (stimulates) [Adachi 1980]; Mn2+ (stimulates) [Adachi 1980]
Inhibitors (-) in Gluconobacter oxydans: Cu2+ [Adachi 1980]; Hg2+ [Adachi 1980]; monoiodoacetate [Adachi 1980]; PCMB [Adachi 1980]; Sn2+ [Adachi 1980]
KM in Gluconobacter oxydans: 0.025 mM for acetaldehyde [Adachi 1980]; 0.03 mM for NADP+ [Adachi 1980]
Specific activity in Gluconobacter oxydans: 148 µmol/min/mg [Adachi 1980]
Subunits in Gluconobacter oxydans: trimer (4 * 52000, SDS-PAGE) [Adachi 1980]
Molecular weight in Gluconobacter oxydans: 52000 Da (4 * 52000, SDS-PAGE) [Adachi 1980]; 148000 Da (gel filtration) [Adachi 1980]
pH optimum in Gluconobacter oxydans: 8-10 [Adachi 1980]
Temperature optimum in Gluconobacter oxydans: 50 °C [Adachi 1980]
pH stability in Gluconobacter oxydans: 4-9 (4°C, stable) [Adachi 1980]

Protein in Rattus norvegicus: studied in [Alka 2010]
Substrates and products in Rattus norvegicus: 2-cyanobenzaldehyde + NADP+ + H2O -> 2-cyanobenzoate + NADPH + H+ (3% activity compared to 4-nitrobenzaldehyde) [Alka 2010]; 2-methlybutyraldehyde + NADP+ + H2O -> 2-methylbutanoate + NADPH + H+ (16% activity compared to 4-nitrobenzaldehyde) [Alka 2010]; 2-nitrobenzaldehyde + NADP+ + H2O -> 2-nitrobenzoate + NADPH + H+ (22% activity compared to 4-nitrobenzaldehyde) [Alka 2010]; 3-nitrobenzaldehyde + NADP+ + H2O -> 3-nitrobenzoate + NADPH + H+ (53% activity compared to 4-nitrobenzaldehyde) [Alka 2010]; 4-cyanobenzaldehyde + NADP+ + H2O -> 4-cyanobenzoate + NADPH + H+ (6% activity compared to 4-nitrobenzaldehyde) [Alka 2010]; 4-hydroxybenzaldehyde + NADP+ + H2O -> 4-hydroxybenzoate + NADPH + H+ (20% activity compared to 4-nitrobenzaldehyde) [Alka 2010]; 4-nitroacetophenone + NADP+ + H2O -> ? (2% activity compared to 4-nitrobenzaldehyde) [Alka 2010]; 4-nitrobenzaldehyde + NADP+ + H2O -> 4-nitrobenzoate + NADPH + H+ (100% activity) [Alka 2010]; benzaldehyde + NADP+ + H2O -> benzoate + NADPH + H+ (8% activity compared to 4-nitrobenzaldehyde) [Alka 2010]; butanal + NADP+ + H2O -> butanoate + NADPH + H+ (5% activity compared to 4-nitrobenzaldehyde) [Alka 2010]; crotonaldehyde + NADP+ + H2O -> crotonate + NADPH + H+ (2% activity compared to 4-nitrobenzaldehyde) [Alka 2010]; hexanal + NADP+ + H2O -> hexanoate + NADPH + H+ (1% activity compared to 4-nitrobenzaldehyde) [Alka 2010]; methylglyoxal + NADP+ + H2O -> ? (7% activity compared to 4-nitrobenzaldehyde) [Alka 2010]; no activity with 4-chlorobenzaldehyde, 4-fluorbenzaldehyde, tolualdehyde, anisaldehyde, formaldehyde, octanal, cinnamaldehyde, and isatin [Alka 2010]; phenylglyoxal + NADP+ + H2O -> ? (3% activity compared to 4-nitrobenzaldehyde) [Alka 2010]; succinic semialdehyde + NADP+ + H2O -> ? (5% activity compared to 4-nitrobenzaldehyde) [Alka 2010]; valeraldehyde + NADP+ + H2O -> pentanoate + NADPH + H+ (1% activity compared to 4-nitrobenzaldehyde) [Alka 2010]
Cofactors in Rattus norvegicus: NADPH (Kvbeta2 contains bound NADPH) [Alka 2010]
Source tissue in Rattus norvegicus: brain [Alka 2010]
Cloning in Rattus norvegicus: expressed in Escherichia coli BL21(DE3) cells [Alka 2010]
Purification in Rattus norvegicus: Ni-NTA column chromatography [Alka 2010]
Names used in Rattus norvegicus: Kvbeta2 (subunit of the voltage-dependent Kv1 potassium channel) [Alka 2010]

Protein in Pyrobaculum ferrireducens: P186_1147 (G7VCG0) [Bezsudnova 2016]
Substrates and products in Pyrobaculum ferrireducens: glyceraldehyde + NADP+ + H2O => glycerate + NADPH + H+ [Bezsudnova 2016]; isobutyraldehyde + NADP+ + H2O => isobutyrate + NADPH + H+ [Bezsudnova 2016]; no activity with phenylacetaldehyde, chlorobenzaldehyde, betaine aldehyde and succinic semialdehyde [Bezsudnova 2016]; propionaldehyde + NADP+ + H2O => propanoate + NADPH + H+ [Bezsudnova 2016]
Cofactors in Pyrobaculum ferrireducens: NADP+ (the enzyme is strictly specific for NADP+) [Bezsudnova 2016]
KM in Pyrobaculum ferrireducens: 15 mM for glyceraldehyde (at pH 8.8 and 60°C) [Bezsudnova 2016]; 20 mM for Isobutyraldehyde (at pH 8.8 and 60°C) [Bezsudnova 2016]; 21 mM for propionaldehyde (at pH 8.8 and 60°C) [Bezsudnova 2016]
kcat in Pyrobaculum ferrireducens: 1.2 s-1 for glyceraldehyde (at pH 8.8 and 60°C) [Bezsudnova 2016]; 2.9 s-1 for propionaldehyde (at pH 8.8 and 60°C) [Bezsudnova 2016]; 4.1 s-1 for Isobutyraldehyde (at pH 8.8 and 60°C) [Bezsudnova 2016]
kcat/KM in Pyrobaculum ferrireducens: 0.08 mM-1 s-1 for glyceraldehyde (at pH 8.8 and 60°C) [Bezsudnova 2016]; 0.14 mM-1 s-1 for propionaldehyde (at pH 8.8 and 60°C) [Bezsudnova 2016]; 0.2 mM-1 s-1 for Isobutyraldehyde (at pH 8.8 and 60°C) [Bezsudnova 2016]
pH range in Pyrobaculum ferrireducens: 8.5-9.5 [Bezsudnova 2016]
Temperature optimum in Pyrobaculum ferrireducens: 75 °C [Bezsudnova 2016]
Temperature range in Pyrobaculum ferrireducens: 60-85 °C [Bezsudnova 2016]
Crystal structure in Pyrobaculum ferrireducens: apoenzyme and in complex with isobutyraldehyde and/or NADP+, capillary counterdiffusion method [Bezsudnova 2016]
Cloning in Pyrobaculum ferrireducens: expressed in Escherichia coli CodonPlus (DE3)-RIPL cells [Bezsudnova 2016]
Purification in Pyrobaculum ferrireducens: Source 30Q column chromatography and Superdex 200 gel filtration [Bezsudnova 2016]
Names used in Pyrobaculum ferrireducens: AlDHPyr1147 [Bezsudnova 2016]; NADP-dependent aldehyde dehydrogenase [Bezsudnova 2016]

Protein in Proteus vulgaris: studied in [Sasaki 1982, Sugawara 1977]
Substrates and products in Proteus vulgaris: acetaldehyde + NADP+ + H2O -> acetate + NADPH + H+ (131% of the activity with isovaleraldehyde) [Sasaki 1982, Sugawara 1977]; benzaldehyde + NADP+ -> benzoate + NADPH (6% of the activity with isovaleraldehyde) [Sasaki 1982, Sugawara 1977]; isopentanal + NADP+ + H2O -> isopentanoate + NADPH + H+ [Sasaki 1982, Sugawara 1977]; propanal + NADP+ + H2O -> propionate + NADPH + H+ (181% of the activity with isovaleraldehyde) [Sasaki 1982, Sugawara 1977]
Cofactors in Proteus vulgaris: NADP+ [Sasaki 1982]; NADP+ (completely inactive with NAD+) [Sugawara 1977]
Metals and ions in Proteus vulgaris: K+ (activates) [Sasaki 1982]; Rb+ (activates) [Sasaki 1982]; K+ (can partially replace NH4+ in activation, Km: 16 mM) [Sugawara 1977]; Rb+ (can partially replace NH4+ in activation, Km: 13 mM) [Sugawara 1977]
Activators (+) in Proteus vulgaris: NH4+ (absolutely dependent on) [Sasaki 1982, Sugawara 1977]; NH4+ (Km: 3.7 mM) [Sugawara 1977]
KM in Proteus vulgaris: 0.017 mM for propanal [Sasaki 1982, Sugawara 1977]; 0.021 mM for NADP+ [Sasaki 1982]; 0.03 mM for isopentanal [Sasaki 1982, Sugawara 1977]; 0.04 mM for acetaldehyde [Sasaki 1982, Sugawara 1977]
Specific activity in Proteus vulgaris: 14.6 µmol/min/mg [Sasaki 1982, Sugawara 1977]
Molecular weight in Proteus vulgaris: 130000 Da (gel filtration) [Sasaki 1982, Sugawara 1977]
pH optimum in Proteus vulgaris: 9 [Sasaki 1982, Sugawara 1977]

Protein in Mammalia: studied in [Estey 2007]
Natural substrates and products in Mammalia: an aldehyde + NADP+ + H2O -> an acid + NADPH + H+ [Estey 2007]
Substrates and products in Mammalia: 4-hydroxy-2-nonenal + NADP+ + H2O -> (2E)-4-hydroxynon-2-enoate + NADPH + H+ [Estey 2007]; trans-2-hexenal + NADP+ + H2O -> (2E)-hex-2-enoate + NADPH + H+ [Estey 2007]; trans-2-nonenal + NADP+ + H2O -> (2E)-non-2-enoate + NADPH + H+ [Estey 2007]; trans-2-octenal + NADP+ + H2O -> (2E)-oct-2-enoate + NADPH + H+ [Estey 2007]
Cofactors in Mammalia: NADPH [Estey 2007]
Inhibitors (-) in Mammalia: ALDH3A1 is inactivated and covalently cross-linked by direct UV-exposure [Estey 2007]
KM in Mammalia: 0.012 mM for trans-2-nonenal (purified ALDH3A1) [Estey 2007]; 0.035 mM for trans-2-octenal (purified ALDH3A1) [Estey 2007]; 0.045 mM for 4-hydroxy-2-nonenal (purified recombinant human ALDH3A1) [Estey 2007]; 0.056 mM for 4-hydroxy-2-nonenal (in the cytosolic extracts of the ALDH3A1-transfected HCE cells) [Estey 2007]; 0.155 mM for trans-2-hexenal (purified ALDH3A1) [Estey 2007]
Localisation in Mammalia: cytosol [Estey 2007]
Source tissue in Mammalia: cornea [Estey 2007]
Application in Mammalia: medicine (ALDH3A1 contributes to the detoxification of various aldehydes produced in response to oxidative stress) [Estey 2007]
Names used in Mammalia: aldehyde dehydrogenase (NADP+) [Estey 2007]; aldehyde dehydrogenase 3A1 [Estey 2007]; ALDH3A1 [Estey 2007]

Protein in Oryctolagus cuniculus: studied in [Estey 2007]
Natural substrates and products in Oryctolagus cuniculus: an aldehyde + NADP+ + H2O -> an acid + NADPH + H+ [Estey 2007]
Substrates and products in Oryctolagus cuniculus: 4-hydroxy-2-nonenal + NADP+ + H2O -> (2E)-4-hydroxynon-2-enoate + NADPH + H+ [Estey 2007]; trans-2-hexenal + NADP+ + H2O -> (2E)-hex-2-enoate + NADPH + H+ [Estey 2007]; trans-2-nonenal + NADP+ + H2O -> (2E)-non-2-enoate + NADPH + H+ [Estey 2007]; trans-2-octenal + NADP+ + H2O -> (2E)-oct-2-enoate + NADPH + H+ [Estey 2007]
Cofactors in Oryctolagus cuniculus: NADPH [Estey 2007]
Inhibitors (-) in Oryctolagus cuniculus: ALDH3A1 is inactivated and covalently cross-linked by direct UV-exposure [Estey 2007]
KM in Oryctolagus cuniculus: 0.012 mM for trans-2-nonenal (purified ALDH3A1) [Estey 2007]; 0.035 mM for trans-2-octenal (purified ALDH3A1) [Estey 2007]; 0.045 mM for 4-hydroxy-2-nonenal (purified recombinant human ALDH3A1) [Estey 2007]; 0.056 mM for 4-hydroxy-2-nonenal (in the cytosolic extracts of the ALDH3A1-transfected HCE cells) [Estey 2007]; 0.155 mM for trans-2-hexenal (purified ALDH3A1) [Estey 2007]
Localisation in Oryctolagus cuniculus: cytosol [Estey 2007]
Source tissue in Oryctolagus cuniculus: TRK-43 cell (cultured rabbit stromal fibroblasts) [Estey 2007]
Application in Oryctolagus cuniculus: medicine (ALDH3A1 contributes to the detoxification of various aldehydes produced in response to oxidative stress) [Estey 2007]
Names used in Oryctolagus cuniculus: aldehyde dehydrogenase (NADP+) [Estey 2007]; aldehyde dehydrogenase 3A1 [Estey 2007]; ALDH3A1 [Estey 2007]

Protein in Acetobacter pasteurianus CCM 1774: CCM 1774 [Hommel 1988]
Natural substrates and products in Acetobacter pasteurianus CCM 1774: the constitutive enzyme may function in the intracellular detoxification of short chain aldehydes by conversion to corresponding fatty acids [Hommel 1988]
Substrates and products in Acetobacter pasteurianus CCM 1774: acetaldehyde + NADP+ + H2O -> acetate + NADPH + H+ [Hommel 1988]; butanal + NADP+ + H2O -> butyrate + NADPH + H+ [Hommel 1988]; formaldehyde + NADP+ + H2O -> formate + NADPH + H+ (low activity) [Hommel 1988]; propanal + NADP+ + H2O -> propionate + NADPH + H+ [Hommel 1988]

Protein in Pyrobaculum ferrireducens 1860: P186_1147 (G7VCG0) [Bezsudnova 2016]
Substrates and products in Pyrobaculum ferrireducens 1860: glyceraldehyde + NADP+ + H2O => glycerate + NADPH + H+ [Bezsudnova 2016]; isobutyraldehyde + NADP+ + H2O => isobutyrate + NADPH + H+ [Bezsudnova 2016]; no activity with phenylacetaldehyde, chlorobenzaldehyde, betaine aldehyde and succinic semialdehyde [Bezsudnova 2016]; propionaldehyde + NADP+ + H2O => propanoate + NADPH + H+ [Bezsudnova 2016]

Protein in Saccharomyces cerevisiae ATCC 204508: ALD6 (P54115) [Zhang 2020, Lee 2018]
Natural substrates and products in Saccharomyces cerevisiae ATCC 204508: acetaldehyde + NADP+ -> acetate + NADPH + H+ [Zhang 2020]; formaldehyde + NADP+ -> formate + NADPH + H+ [Lee 2018]
Substrates and products in Saccharomyces cerevisiae ATCC 204508: formaldehyde + NAD+ -> formate + NADH + H+ [Lee 2018]; NADH/formaldehyde detection by luminescence assay using Vibrio fischeri [Lee 2018]

Protein in Acetobacter acetigenus: IFO 3278, IFO 3279, IFO 3280 [Adachi 1980]
Natural substrates and products in Acetobacter acetigenus: acetaldehyde + NADP+ -> ? (enzyme is involved in assimilation of ethanol) [Adachi 1980]
Substrates and products in Acetobacter acetigenus: acetaldehyde + NADP+ + H2O -> acetate + NADPH + H+ [Adachi 1980]
Cofactors in Acetobacter acetigenus: NADP+ [Adachi 1980]

Protein in Acetobacter ascendens: IFO 3188, IFO 3299 [Adachi 1980]
Natural substrates and products in Acetobacter ascendens: acetaldehyde + NADP+ -> ? (enzyme is involved in assimilation of ethanol) [Adachi 1980]
Substrates and products in Acetobacter ascendens: acetaldehyde + NADP+ + H2O -> acetate + NADPH + H+ [Adachi 1980]
Cofactors in Acetobacter ascendens: NADP+ [Adachi 1980]

Protein in Acetobacter orleanensis: IFO 3170 [Adachi 1980]
Natural substrates and products in Acetobacter orleanensis: acetaldehyde + NADP+ -> ? (enzyme is involved in assimilation of ethanol) [Adachi 1980]
Substrates and products in Acetobacter orleanensis: acetaldehyde + NADP+ + H2O -> acetate + NADPH + H+ [Adachi 1980]
Cofactors in Acetobacter orleanensis: NADP+ [Adachi 1980]

Protein in Frateuria aurantia: IFO 3248 [Adachi 1980]
Natural substrates and products in Frateuria aurantia: acetaldehyde + NADP+ -> ? (enzyme is involved in assimilation of ethanol) [Adachi 1980]
Substrates and products in Frateuria aurantia: acetaldehyde + NADP+ + H2O -> acetate + NADPH + H+ [Adachi 1980]
Cofactors in Frateuria aurantia: NADP+ [Adachi 1980]

Protein in Gluconacetobacter liquefaciens: IFO 12388 [Adachi 1980]
Natural substrates and products in Gluconacetobacter liquefaciens: acetaldehyde + NADP+ -> ? (enzyme is involved in assimilation of ethanol) [Adachi 1980]
Substrates and products in Gluconacetobacter liquefaciens: acetaldehyde + NADP+ + H2O -> acetate + NADPH + H+ [Adachi 1980]
Cofactors in Gluconacetobacter liquefaciens: NADP+ [Adachi 1980]

Protein in Gluconobacter albidus: IFO 3250, IFO 3251, IFO 3253 [Adachi 1980]
Natural substrates and products in Gluconobacter albidus: acetaldehyde + NADP+ -> ? (enzyme is involved in assimilation of ethanol) [Adachi 1980]
Substrates and products in Gluconobacter albidus: acetaldehyde + NADP+ + H2O -> acetate + NADPH + H+ [Adachi 1980]
Cofactors in Gluconobacter albidus: NADP+ [Adachi 1980]

Protein in Gluconobacter cerinus: IFO 3262, IFO 3263, IFO 3264, IFO 3265, IFO 3266, IFO 3267, IFO 3268, IFO 3269, IFO 3270 [Adachi 1980]
Natural substrates and products in Gluconobacter cerinus: acetaldehyde + NADP+ -> ? (enzyme is involved in assimilation of ethanol) [Adachi 1980]
Substrates and products in Gluconobacter cerinus: acetaldehyde + NADP+ + H2O -> acetate + NADPH + H+ [Adachi 1980]
Cofactors in Gluconobacter cerinus: NADP+ [Adachi 1980]

Protein in Gluconobacter gluconicus: IFO 3171, IFO 3285, IFO 3286 [Adachi 1980]
Natural substrates and products in Gluconobacter gluconicus: acetaldehyde + NADP+ -> ? (enzyme is involved in assimilation of ethanol) [Adachi 1980]
Substrates and products in Gluconobacter gluconicus: acetaldehyde + NADP+ + H2O -> acetate + NADPH + H+ [Adachi 1980]
Cofactors in Gluconobacter gluconicus: NADP+ [Adachi 1980]

Protein in Gluconobacter roseus: studied in [Adachi 1980]
Natural substrates and products in Gluconobacter roseus: acetaldehyde + NADP+ -> ? (enzyme is involved in assimilation of ethanol) [Adachi 1980]
Substrates and products in Gluconobacter roseus: acetaldehyde + NADP+ + H2O -> acetate + NADPH + H+ [Adachi 1980]
Cofactors in Gluconobacter roseus: NADP+ [Adachi 1980]

Protein in Gluconobacter sphaericus: IFO 12467 [Adachi 1980]
Natural substrates and products in Gluconobacter sphaericus: acetaldehyde + NADP+ -> ? (enzyme is involved in assimilation of ethanol) [Adachi 1980]
Substrates and products in Gluconobacter sphaericus: acetaldehyde + NADP+ + H2O -> acetate + NADPH + H+ [Adachi 1980]
Cofactors in Gluconobacter sphaericus: NADP+ [Adachi 1980]

Protein in Thermoplasma acidophilum AMRC-C165 / Thermoplasma acidophilum ATCC 25905 / Thermoplasma acidophilum JCM 9062 / Thermoplasma acidophilum NBRC 15155: Ta0439 (Q9HL01) [Gmelch 2020]
Substrates and products in Thermoplasma acidophilum AMRC-C165 / Thermoplasma acidophilum ATCC 25905 / Thermoplasma acidophilum JCM 9062 / Thermoplasma acidophilum NBRC 15155: D-glyceraldehyde + NADP+ -> D-glycerate + NADPH + H+ [Gmelch 2020]; no activity with acetaldehyde [Gmelch 2020]

References:
[Hommel 1988] Hommel, R.; Kurth, J.; Kleber, H.P. NADP+-dependent aldehyde dehydrogenase from Acetobacter rancens CCM 1774: purification and properties (1988), J. Basic Microbiol., 28, 25-33.
[Sasaki 1982] Sasaki, S.; Sugawara, Y. Aldehyde dehydrogenase from Proteus vulgaris (1982), Methods Enzymol., 89, 480-483.
[Adachi 1980] Adachi, O.; Matsushita, K.; Shinagawa, E.; Ameyama, M. Crystallization and properties of NADP-dependent aldehyde dehydrogenase from Gluconobacter melanogenus (1980), Agric. Biol. Chem., 44, 155-164.
[Sugawara 1977] Sugawara, Y.; Sasaki, S. Purification and properties of aldehyde dehydrogenase from Proteus vulgaris (1977), Biochim. Biophys. Acta, 480, 343-350.
[Ho 2005] Ho, K.K.; Weiner, H. Isolation and characterization of an aldehyde dehydrogenase encoded by the aldB gene of Escherichia coli (2005), J. Bacteriol., 187, 1067-1073.
[Estey 2007] Estey, T.; Piatigorsky, J.; Lassen, N.; Vasiliou, V. ALDH3A1: a corneal crystallin with diverse functions (2007), Exp. Eye Res., 84, 3-12.
[Patel 2008] Patel, M.; Lu, L.; Zander, D.S.; Sreerama, L.; Coco, D.; Moreb, J.S. ALDH1A1 and ALDH3A1 expression in lung cancers: correlation with histologic type and potential precursors (2008), Lung Cancer, 59, 340-349.
[Alka 2010] Alka, K.; Ryan, B.J.; Dolly, J.O.; Henehan, G.T. Substrate profiling and aldehyde dismutase activity of the Kvbeta2 subunit of the mammalian Kv1 potassium channel (2010), Int. J. Biochem. Cell Biol., 42, 2012-2018.
[Bezsudnova 2016] Bezsudnova, E.Y.; Petrova, T.E.; Artemova, N.V.; Boyko, K.M.; Shabalin, I.G.; Rakitina, T.V.; Polyakov, K.M.; Popov, V.O. NADP-dependent aldehyde dehydrogenase from archaeon Pyrobaculum sp.1860: structural and functional features (2016), Archaea, 2016, 9127857.
[Zhang 2020] Zhang, Y.; Wang, M.; Lin, H. A regulatory cysteine residue mediates reversible inactivation of NAD+-dependent aldehyde dehydrogenases to promote oxidative stress response (2020), ACS Chem. Biol., 15, 28-32 .
[Gmelch 2020] Gmelch, T.J.; Sperl, J.M.; Sieber, V. Molecular dynamics analysis of a rationally designed aldehyde dehydrogenase gives insights into improved activity for the non-native cofactor NAD (2020), ACS Synth. Biol., 9, 920-929 .
[Lee 2018] Lee, S.; Park, D.J.; Yoon, J.; Bang, S.H.; Kim, Y.H.; Min, J. Formaldehyde treatment using overexpressed aldehyde dehydrogenase 6 from recombinant Saccharomyces cerevisiae (2018), J. Nanosci. Nanotechnol., 18, 2979-2985 .